superpathway of sulfate assimilation and cysteine biosynthesis

Source: MetaCyc pathway diagram

Identifier: SULFATE-CYS-PWY

Processes:
1. ATP + H+ + sulfate <=> APS + diphosphate
   catalysed by: APS4; sulfate adenylyltransferase (CysN, CysD); Met3 (needs or is activated by Mg2+) (inhibited by APS, AMP, hydrogen sulfide); Sat; 3'-phosphoadenosine 5'-phosphosulfate synthase 1; APS3; sulfate adenylyltransferase; 3'-phosphoadenosine 5'-phosphosulfate synthase 2; assimilatory sulfate adenylyltransferase (CysN, CysD); ATP sulfurylase [chloroplast]
2. ATP + APS <=> PAPS + ADP + H+
   catalysed by: APS kinase [plastid]; a thioredoxin [plastid] + APS kinase [plastid] (inhibited by ATP [plastid]); Met14; 3'-phosphoadenosine 5'-phosphosulfate synthase 1; CysC (needs or is activated by Mg2+) (inhibited by PAPS, APS, MgADP); 3'-phosphoadenosine 5'-phosphosulfate synthase 2
3. a reduced thioredoxin + PAPS <=> 2 H+ + an oxidized thioredoxin + sulfite + 3',5'-ADP
   catalysed by: Met16; CysH (inhibited by 3',5'-ADP)
4. 3 NADPH + 5 H+ + sulfite => 3 H2O + hydrogen sulfide + 3 NADP+
5. NAD+ + 3-phospho-D-glycerate <=> NADH + 3-phosphooxypyruvate + H+
   catalysed by: SerA (inhibited by ser, gly); 3-phosphoglycerate dehydrogenase [chloroplast]; 3-PGDH; 3-phosphoglycerate dehydrogenase
6. glu + 3-phosphooxypyruvate <=> 2-oxoglutarate + 3-phospho-L-serine
   catalysed by: SerC; phosphoserine aminotransferase 1; phosphoserine aminotransferase [chloroplast]; PSAT
7. H2O + 3-phospho-L-serine => phosphate + ser
   catalysed by: SerB (needs or is activated by Mg2+) (inhibited by ser, fluoride); AphA; 3-phosphoserine phosphatase [chloroplast] (inhibited by ser [chloroplast]); PhoA; phosphoserine phosphatase
8. ser + acetyl-CoA => coenzyme A + O-acetyl-L-serine
   catalysed by: SAT; SAT (inhibited by cys [cytoplasm]); CysE (inhibited by ala, gly, ser, cys); DcsE; SAT1
9. hydrogen sulfide + O-acetyl-L-serine <=> H+ + acetate + cys
   catalysed by: CysK; OasB; cysteine synthase / selenocysteine synthase; CysM; OasC; OasA1; DcsD
